Reactions and enzymes of one metabolic pathway
- dCMP deaminase (EC 3.5.4.12) [Homo sapiens DCTD; Mus musculus Dctd; Saccharomyces cerevisiae S288C DCD1]; cytidine deaminase (EC 3.5.4.5) [Homo sapiens CDA; Mus musculus Cda; Saccharomyces cerevisiae S288C CDD1; Escherichia coli K-12 cdd; Arabidopsis thaliana CDA1, CDA2, CDA3, CDA5, CDA6, CDA7, CDA8; Bacillus subtilis subsp. subtilis str. 168 cdd]: 2'-deoxycytidine + H2O = 2'-deoxyuridine + NH3
   note: natural substrates
   ids: KEGG R02485; MetaCyc CYTIDEAM-RXN; SABIO-RK 364; BRENDA BR22735
- thymidylate synthase (EC 2.1.1.45) [Homo sapiens TYMS; Mus musculus Tyms; Saccharomyces cerevisiae S288C CDC21; Escherichia coli K-12 thyA; Arabidopsis thaliana THY-1, THY-2; Bacillus subtilis subsp. subtilis str. 168 thyA1, thyA2]: 5,10-methylenetetrahydrofolate + dUMP = dihydrofolate + dTMP
   note: natural substrates
   ids: KEGG R02101; MetaCyc THYMIDYLATESYN-RXN; SABIO-RK 88; BRENDA BR43900,BS319728
- thymidine kinase (EC 2.7.1.21) [Homo sapiens TK1, TK2; Mus musculus Tk1, Tk2; Escherichia coli K-12 tdk; Arabidopsis thaliana TK1A, TK1B; Bacillus subtilis subsp. subtilis str. 168 tdk]; deoxycytidine kinase (EC 2.7.1.74) [Homo sapiens DCK, TK2; Mus musculus Dck, Tk2; Bacillus subtilis subsp. subtilis str. 168 dck]; 2'-deoxyadenosine kinase (EC 2.7.1.76) [Homo sapiens DCK, DGUOK; Mus musculus Dck, Dguok; Bacillus subtilis subsp. subtilis str. 168 dck]; nucleoside phosphotransferase (EC 2.7.1.77) [Homo sapiens NT5C2; Mus musculus Nt5c2]; dTMP kinase (EC 2.7.4.9) [Homo sapiens DTYMK; Mus musculus Dtymk; Saccharomyces cerevisiae S288C CDC8; Escherichia coli K-12 tmk; Arabidopsis thaliana ZEU1; Bacillus subtilis subsp. subtilis str. 168 tmk]; deoxyguanosine kinase (EC 2.7.1.113) [Homo sapiens DCK, DGUOK; Mus musculus Dck, Dguok; Bacillus subtilis subsp. subtilis str. 168 dgk]; deoxynucleoside kinase (EC 2.7.1.145): ATP + thymidine = ADP + dTMP
   note: natural substrates
   ids: KEGG R01567; MetaCyc THYKI-RXN; SABIO-RK 90; BRENDA BR47761
- deoxycytidine kinase (EC 2.7.1.74) [Homo sapiens DCK, TK2; Mus musculus Dck, Tk2; Bacillus subtilis subsp. subtilis str. 168 dck]: NTP + deoxycytidine = NDP + dCMP
   note: general reaction; natural substrates, nucleotide
   ids: KEGG R02321; MetaCyc DEOXYCYTIDINE-KINASE-RXN; BRENDA BR47801
- thymidine kinase (EC 2.7.1.21) [Homo sapiens TK1, TK2; Mus musculus Tk1, Tk2; Escherichia coli K-12 tdk; Arabidopsis thaliana TK1A, TK1B; Bacillus subtilis subsp. subtilis str. 168 tdk]; deoxycytidine kinase (EC 2.7.1.74) [Homo sapiens DCK, TK2; Mus musculus Dck, Tk2; Bacillus subtilis subsp. subtilis str. 168 dck]; 2'-deoxyadenosine kinase (EC 2.7.1.76) [Homo sapiens DCK, DGUOK; Mus musculus Dck, Dguok; Bacillus subtilis subsp. subtilis str. 168 dck]; deoxyguanosine kinase (EC 2.7.1.113) [Homo sapiens DCK, DGUOK; Mus musculus Dck, Dguok; Bacillus subtilis subsp. subtilis str. 168 dgk]; deoxynucleoside kinase (EC 2.7.1.145): 2'-deoxyuridine + ATP = 2'-deoxyuridine 5'-phosphate + ADP
   note: natural substrates
   ids: KEGG R02099; MetaCyc DURIDKI-RXN; SABIO-RK 500; BRENDA BS353774
Gene names in square brackets are Swiss-Prot proteins with that EC number.

Pathway: pyrimidine deoxyribonucleosides salvage (MetaCyc pathway; reactions matched in BKMS-react)